MNXR190515: Acetyl-CoA carboxylase

Reaction: hydrogencarbonate + acetyl-CoA + ATP = malonyl-CoA + H(+) + ADP + phosphate
Mass and charge balanced.
Compounds:
- hydrogencarbonate (MNXM1094693; chebi:17544), CHO3, charge -1, SMILES [H]OC(=O)[O-]
- acetyl-CoA (MNXM1104266; chebi:57288), C23H34N7O17P3S, charge -4, SMILES CC(=O)SCCNC(=O)CCNC(=O)[C@H](O)C(C)(C)COP(=O)([O-])OP(=O)([O-])OC[C@H]1O[C@@H](N2C=NC3=C2N=CN=C3N)[C@H](O)[C@@H]1OP(=O)([O-])[O-]
- ATP (MNXM3; chebi:30616), C10H12N5O13P3, charge -4, SMILES NC1=NC=NC2=C1N=CN2[C@@H]1O[C@H](COP(=O)([O-])OP(=O)([O-])OP(=O)([O-])[O-])[C@@H](O)[C@H]1O
- malonyl-CoA (MNXM1106093; chebi:57384), C24H33N7O19P3S, charge -5, SMILES CC(C)(COP(=O)([O-])OP(=O)([O-])OC[C@H]1O[C@@H](N2C=NC3=C2N=CN=C3N)[C@H](O)[C@@H]1OP(=O)([O-])[O-])[C@@H](O)C(=O)NCCC(=O)NCCSC(=O)CC(=O)[O-]
- H(+) (MNXM1; mnx:PROTON), H, charge 1, SMILES [H+]
- ADP (MNXM40333; chebi:456216), C10H12N5O10P2, charge -3, SMILES NC1=NC=NC2=C1N=CN2[C@@H]1O[C@H](COP(=O)([O-])OP(=O)([O-])[O-])[C@@H](O)[C@H]1O
- phosphate (MNXM9; chebi:43474), HO4P, charge -2, SMILES [H]OP(=O)([O-])[O-]
EC numbers: 6.4.1.2 (acetyl-CoA carboxylase)

The same reaction in each source database:
- BiGG ACCOAC (Acetyl-CoA carboxylase): ADP C10H12N5O10P2 + H+ + Malonyl CoA C24H33N7O19P3S + Phosphate = Acetyl-CoA + ATP C10H12N5O13P3 + Bicarbonate
- BiGG ACCOAC_h (Acetyl-CoA-carboxylase): ADP C10H12N5O10P2 + H+ + Malonyl CoA C24H33N7O19P3S + Phosphate = Acetyl-CoA + ATP C10H12N5O13P3 + Bicarbonate
- BiGG ACCOACrm (Acetyl Coa carboxylase mitochondrial): ADP C10H12N5O10P2 + H+ + Malonyl CoA C24H33N7O19P3S + Phosphate = Acetyl-CoA + ATP C10H12N5O13P3 + Bicarbonate
- BiGG ACCOAhi (Acetyl-CoA carboxylase): ADP C10H12N5O10P2 + Malonyl CoA C24H33N7O19P3S + Phosphate = Acetyl-CoA + ATP C10H12N5O13P3 + Bicarbonate
- KEGG R00742 (acetyl-CoA:carbon-dioxide ligase (ADP-forming)): ATP + Acetyl-CoA + HCO3- <=> ADP + Orthophosphate + Malonyl-CoA
- MetaCyc ACETYL-COA-CARBOXYLTRANSFER-RXN: ATP + acetyl-CoA + hydrogen carbonate => ADP + phosphate + malonyl-CoA + H+
- Rhea 11308: hydrogencarbonate + acetyl-CoA + ATP = malonyl-CoA + ADP + phosphate + H(+)
- SABIO-RK 542: ATP + Acetyl-CoA + Hydrogencarbonate = ADP + Phosphate + Malonyl-CoA
- ModelSEED rxn00533 (Acetyl-CoA:carbon-dioxide ligase (ADP-forming); Acetyl-Coa carboxylase; R00742; acetyl coenzyme A carboxylase; acetyl-CoA carboxylase; acetyl-CoA carboxylase, reversible reaction; acetyl-CoA carboxylate, reversible reaction; acetyl-CoA:carbon-dioxide ligase (ADP-forming); acetyl-CoAcarboxylase-reversiblereaction): ATP + Acetyl-CoA + H2CO3 = ADP + Phosphate + H+ + Malonyl-CoA
- ModelSEED rxn27668 (acetyl coenzyme A carboxylase; ACETYL-COA-CARBOXYLTRANSFER-RXN.d; Acetyl-CoA:carbon-dioxide ligase (ADP-forming); Acetyl-Coa carboxylase; acetyl-CoA carboxylase; acetyl-CoA carboxylase, reversible reaction; acetyl-CoA carboxylate, reversible reaction; acetyl-CoA:carbon-dioxide ligase (ADP-forming); acetyl-CoAcarboxylase-reversiblereaction): ATP + Acetyl-CoA + H2CO3 = ADP + Phosphate + H+ + Malonyl-CoA
- ModelSEED rxn30331 (Acetyl-Coa carboxylase, mitochondrial; ACCOACrm; Acetyl-CoA:carbon-dioxide ligase (ADP-forming); Acetyl-Coa carboxylase; acetyl coenzyme A carboxylase; acetyl-CoA carboxylase; acetyl-CoA carboxylase, reversible reaction; acetyl-CoA carboxylate, reversible reaction; acetyl-CoA:carbon-dioxide ligase (ADP-forming); acetyl-CoAcarboxylase-reversiblereaction): ATP + Acetyl-CoA + H2CO3 = ADP + Phosphate + H+ + Malonyl-CoA
- ModelSEED rxn38011 (ACETYL-COA-CARBOXYLTRANSFER-RXN.e; Acetyl-CoA:carbon-dioxide ligase (ADP-forming); Acetyl-Coa carboxylase; acetyl coenzyme A carboxylase; acetyl-CoA carboxylase; acetyl-CoA carboxylase, reversible reaction; acetyl-CoA carboxylate, reversible reaction; acetyl-CoA:carbon-dioxide ligase (ADP-forming); acetyl-CoAcarboxylase-reversiblereaction): ATP + Acetyl-CoA + H2CO3 = ADP + Phosphate + H+ + Malonyl-CoA
- VMH ACCOAC: ATP + Bicarbonate + Acetyl-CoA => h + ADP + hydrogenphosphate + Malonyl-CoA
- VMH ACCOACm: Acetyl-CoA + ATP + Bicarbonate => h + ADP + hydrogenphosphate + Malonyl-CoA
